Innate immunity pathways in Drosophila
The Drosophila Atypical Protein Kinase C-Ref(2)P Complex Constitutes a Conserved Module for Signaling in the Toll Pathway. Antonia Avila, et al. Mol Cell Biol. 2002 Dec;22(24):8787-8795. PMC139865, F12

Innate immunity pathways in Drosophila. Triggering the antifungal pathway leads to the activation of Drosomycin transcription. This cascade is initiated when Spätzle binds Toll, recruiting the adapters DMyD88, Pelle, Tube, and possibly DTRAF2. The latter interacts with Ref(2)P, which also binds DaPKC. Both Ref(2)P and DaPKC are essential for Toll-induced Drosomocyn expression, but they are not required for Cactus degradation. Instead, we propose that they stimulate Dif and/or Dorsal transcriptional activity. A parallel pathway is triggered by gram-negative bacteria, which leads to the activation of Diptericin and Attacin transcription. This cascade signals through the receptor peptidoglycan recognition protein (PGRP)-LC and the adapter Imd and activates a Drosophila IKK complex. The D. melanogaster IKK complex regulates Relish endoproteolytic activation, via the caspase Dredd, and thus controls Diptericin expression. In parentheses are shown the names of the mammalian homologues of Pelle, DTRAF2, Ref(2)P, Dorsal, Dif, Imd, and Relish.

Text mining of the figure suggests these Drosophila melanogaster genes: PGRP-LC, imd, Traf6, Dredd, Dif
Text mining of the figure suggests these Homo sapiens genes: TRAF6, REL, NFKB2, NFKB1
